Organism: Homo sapiens
Source: CollecTRI2
Regulator class: candidate transcription cofactor
Content: signed links from curated resources and from text mining of abstracts (ExTRI2); counts in brackets are statements of an increase or a decrease

Activated targets (11):
- PRL (prolactin): ExTRI2 (2 up, 0 down); PMID 29216626, 3587041
- MBD4 (methyl-CpG binding domain 4, DNA glycosylase): ExTRI2 (2 up, 0 down); PMID 21594618
- CDH1 (cadherin 1): ExTRI2; PMID 29216626
- MBD3 (methyl-CpG binding domain protein 3): ExTRI2 (2 up, 0 down); PMID 21594618
- CXCL3 (C-X-C motif chemokine ligand 3): ExTRI2; PMID 25760831
- CTNNB1 (catenin beta 1): ExTRI2; PMID 29216626
- NFIB (nuclear factor I B): ExTRI2; PMID 33034909
- NFIA (nuclear factor I A): ExTRI2; PMID 33034909
- LCN2 (lipocalin 2): ExTRI2; PMID 25760831
- CDH2 (cadherin 2): ExTRI2; PMID 29216626
- CAMP (cathelicidin antimicrobial peptide): ExTRI2; PMID 15261456

Repressed targets (9):
- DLX2 (distal-less homeobox 2): ExTRI2; PMID 35872015
- PITX2 (paired like homeodomain 2): ExTRI2; PMID 35872015
- CFL1 (cofilin 1): ExTRI2; PMID 21720014
- LEF1 (lymphoid enhancer binding factor 1): ExTRI2; PMID 35872015
- PCNA (proliferating cell nuclear antigen): ExTRI2; PMID 25530340
- CCND1 (cyclin D1): ExTRI2; PMID 25530340
- STAT5A (signal transducer and activator of transcription 5A): ExTRI2; PMID 27358110
- MUC1 (mucin 1, cell surface associated): ExTRI2; PMID 29216626
- FOXJ1 (forkhead box J1): ExTRI2; PMID 35872015

Targets with no sign in the literature, given a positive sign by the database's default rules (8):
- DEFB4A (defensin beta 4A): ExTRI2; PMID 21518253
- HAND2 (heart and neural crest derivatives expressed 2): ExTRI2; PMID 29216626
- MMP2 (matrix metallopeptidase 2): ExTRI2; PMID 35117527
- MMP9 (matrix metallopeptidase 9): ExTRI2; PMID 35117527
- NANOG (Nanog homeobox): ExTRI2; PMID 31831052
- NFIC (nuclear factor I C): ExTRI2; PMID 33034909
- POU5F1 (POU class 5 homeobox 1): ExTRI2; PMID 31831052
- SLC6A9 (solute carrier family 6 member 9): ExTRI2; PMID 22150271

Regulator: HMGN2 (high mobility group nucleosomal binding domain 2)
